Organism: Homo sapiens
Source: CollecTRI2
Regulator class: candidate transcription cofactor
Content: signed links from curated resources and from text mining of abstracts (ExTRI2); counts in brackets are statements of an increase or a decrease

Activated targets (46):
- RYR2 (ryanodine receptor 2): ExTRI2 (4 up, 0 down); PMID 29402414, 24949568, 28400318, 32948795, 26695843, 25227892
- CHRNA7 (cholinergic receptor nicotinic alpha 7 subunit): ExTRI2 (2 up, 0 down); PMID 33447242
- NR4A2 (nuclear receptor subfamily 4 group A member 2): ExTRI2; PMID 36948326
- MUC5AC (mucin 5AC, oligomeric mucus/gel-forming): ExTRI2; PMID 23884469
- CDK5 (cyclin dependent kinase 5): ExTRI2; PMID 21210220
- TRPV1 (transient receptor potential cation channel subfamily V member 1): ExTRI2; PMID 31432769
- PTGS2 (prostaglandin-endoperoxide synthase 2): ExTRI2 (2 up, 0 down); PMID 24287977
- KCNN2 (potassium calcium-activated channel subfamily N member 2): ExTRI2; PMID 34774547
- METTL3 (methyltransferase 3, N6-adenosine-methyltransferase complex catalytic subunit): ExTRI2; PMID 36403721
- PLN (phospholamban): ExTRI2; PMID 26857906, 24949568, 27131508, 29037982
- SMAD4 (SMAD family member 4): ExTRI2; PMID 16583403
- DLG4 (discs large MAGUK scaffold protein 4): ExTRI2 (3 up, 0 down); PMID 35991539
- PPARGC1A (PPARG coactivator 1 alpha): ExTRI2; PMID 27005420
- BDNF (brain derived neurotrophic factor): ExTRI2 (2 up, 0 down); PMID 37567427, 31351316, 36922901
- MEF2C (myocyte enhancer factor 2C): ExTRI2 (4 up, 1 down); PMID 26160899, 24608696, 32485181
- AGER (advanced glycosylation end-product specific receptor): ExTRI2; PMID 22860017
- GRN (granulin precursor): ExTRI2; PMID 30448285
- RAC1 (Rac family small GTPase 1): ExTRI2; PMID 31445077
- POSTN (periostin): ExTRI2 (2 up, 0 down); PMID 33904122
- C1QBP (complement C1q binding protein): ExTRI2; PMID 33964139
- ACVR1 (activin A receptor type 1): ExTRI2; PMID 16583403
- SOST (sclerostin): ExTRI2; PMID 35123265
- VEGFA (vascular endothelial growth factor A): ExTRI2; PMID 29843150
- MAPK8 (mitogen-activated protein kinase 8): ExTRI2; PMID 34970414
- BCL2 (BCL2 apoptosis regulator): ExTRI2 (3 up, 1 down); PMID 19602725, 25820375
- CRMP1 (collapsin response mediator protein 1): ExTRI2; PMID 34691359
- CTNNB1 (catenin beta 1): ExTRI2; PMID 35911132
- PRL (prolactin): ExTRI2; PMID 9324052
- HDAC3 (histone deacetylase 3): ExTRI2 (3 up, 0 down); PMID 24922625
- SMN1 (survival of motor neuron 1, telomeric): ExTRI2; PMID 20739549
- FOXO1 (forkhead box O1): ExTRI2; PMID 35911132
- RYR1 (ryanodine receptor 1): ExTRI2; PMID 27131508
- KCND3 (potassium voltage-gated channel subfamily D member 3): ExTRI2; PMID 32612162
- NOS3 (nitric oxide synthase 3): ExTRI2 (3 up, 0 down); PMID 33964139, 34078530
- AQP2 (aquaporin 2): ExTRI2; PMID 37865316
- ATP2A2 (ATPase sarcoplasmic/endoplasmic reticulum Ca2+ transporting 2): ExTRI2 (2 up, 0 down); PMID 24852843, 16648892
- MAPK14 (mitogen-activated protein kinase 14): ExTRI2; PMID 34970414
- GCG (glucagon): ExTRI2 (2 up, 0 down); PMID 25962102
- CREB1 (cAMP responsive element binding protein 1): ExTRI2; PMID 26166359
- INA (internexin neuronal intermediate filament protein alpha): ExTRI2 (2 up, 0 down); PMID 26187182
- FOS (Fos proto-oncogene, AP-1 transcription factor subunit): ExTRI2 (3 up, 1 down); PMID 29617678, 32019829, 30324228, 26142252
- MPRIP (myosin phosphatase Rho interacting protein): ExTRI2; PMID 32144343
- ID4 (inhibitor of DNA binding 4): ExTRI2; PMID 27302061
- GRIA1 (glutamate ionotropic receptor AMPA type subunit 1): ExTRI2 (4 up, 0 down); PMID 33569579, 28547530, 27158969, 21940447, 22234183, 25381005
- HK2 (hexokinase 2): ExTRI2; PMID 36403721
- KRT10 (keratin 10): ExTRI2; PMID 20233865

Repressed targets (6):
- AKT1 (AKT serine/threonine kinase 1): ExTRI2 (0 up, 3 down); PMID 17164407
- APC (APC regulator of Wnt signaling pathway): ExTRI2; PMID 26085645
- GJB1 (gap junction protein beta 1): ExTRI2; PMID 24982612
- IL6ST (interleukin 6 cytokine family signal transducer): ExTRI2; PMID 16216008
- MBNL2 (muscleblind like splicing regulator 2): ExTRI2; PMID 35606145
- SLC12A5 (solute carrier family 12 member 5): ExTRI2; PMID 37188694

Targets with no sign in the literature, given a positive sign by the database's default rules (14):
- AGRN (agrin): ExTRI2; PMID 35217789
- APP (amyloid beta precursor protein): ExTRI2; PMID 22045495
- CAMK2G (calcium/calmodulin dependent protein kinase II gamma): ExTRI2; PMID 10525155
- CXCL3 (C-X-C motif chemokine ligand 3): ExTRI2; PMID 33387483
- GJC1 (gap junction protein gamma 1): ExTRI2; PMID 22127232
- GRIN1 (glutamate ionotropic receptor NMDA type subunit 1): ExTRI2; PMID 22234183
- GRIN2B (glutamate ionotropic receptor NMDA type subunit 2B): ExTRI2; PMID 22234183
- HDAC4 (histone deacetylase 4): ExTRI2; PMID 27131508
- MLKL (mixed lineage kinase domain like pseudokinase): ExTRI2; PMID 34572045
- PER2 (period circadian regulator 2): ExTRI2; PMID 35298359
- RCHY1 (ring finger and CHY zinc finger domain containing 1): ExTRI2; PMID 27519799
- SMARCA4 (SWI/SNF related BAF chromatin remodeling complex subunit ATPase 4): ExTRI2; PMID 34260936
- SST (somatostatin): ExTRI2; PMID 30792151
- TNF (tumor necrosis factor): ExTRI2; PMID 33387483

Regulator: CAMK2D (calcium/calmodulin dependent protein kinase II delta)
